Lipid IV(A) biosynthesis in Methylorubrum populi (strain ATCC BAA-705 / NCIMB 13946 / BJ001) (Methylobacterium populi)

Class: Glycolipid biosynthesis

Sub-pathway: lipid IV(A) from (3R)-3-hydroxytetradecanoyl-[acyl-carrier-protein] and UDP-N-acetyl-alpha-D-glucosamine
Step 6 of 6: Tetraacyldisaccharide 4'-kinase, gene lpxK (Mpop_3151), UniProt B1ZHI5, EC 2.7.1.130
  a lipid A disaccharide + ATP = a lipid IVA + ADP + H(+) [RHEA:67840]
  Evidence for the pathway: by sequence model
